CAPNS1: pathway-derived functional interactions
Reactome functional interaction network. Organism: Homo sapiens.

CAPNS1 acts on [catalysis] CDH1, FLG, TLN1, VCL.
CAPNS1 is acted on by [expression control] FOSL1.
CAPNS1 is functionally linked, without direction, to [catalysis, inhibition] CDK5R1.
CAPNS1 is functionally linked, without direction, to [same complex, same reaction] CAPN1, CAPN2.
CAPNS1 is functionally linked, without direction, to [same reaction] CAPNS2.
CAPNS1 is inhibited by (-) [inhibition, same complex, same reaction, shared input] CAST.